Curated chemical-gene interactions, Comparative Toxicogenomics Database
Organism: Homo sapiens

Effects on cell and tissue processes:
- the compound results in decreased cell population proliferation, in HL-60 Cells (PMID 28756149)
- the compound results in decreased cell population proliferation, in Jurkat Cells (PMID 28756149)
- the compound results in decreased cell population proliferation, in Blood, Cell Line, Tumor (PMID 28756149)
- the compound results in decreased cell population proliferation, in A549 Cells (PMID 28756149)
- the compound results in decreased cell population proliferation, in Lung, Cell Line, Tumor (PMID 28756149)
- the compound results in decreased cell population proliferation, in HT29 Cells (PMID 28756149)
- the compound results in decreased cell population proliferation, in Colon, Cell Line, Tumor (PMID 28756149)
- the compound results in decreased cell population proliferation, in Stomach, Cell Line, Tumor (PMID 28756149)
- the compound results in decreased cell population proliferation, in Pancreas, Cell Line, Tumor (PMID 28756149)
- the compound results in decreased cell population proliferation, in HeLa Cells (PMID 28756149)
- the compound results in decreased cell population proliferation, in MCF-7 Cells (PMID 28756149)
- the compound results in decreased cell population proliferation, in Bone and Bones, Cell Line, Tumor (PMID 28756149)
- the compound results in decreased cell population proliferation, in Skin, Fibroblasts (PMID 28756149)
- the compound results in decreased cell population proliferation, in Ovary, Cell Line, Tumor (PMID 28756149)
- the compound results in decreased cell population proliferation, in Breast, Cell Line, Tumor (PMID 28756149)

Compound: hemanthamine (MeSH C462104)
